Benzo[a]pyrene-7,8-dihydrodiol-9,10-oxide (cpd10550) in ModelSEED biochemistry

formula C20H14O3, charge 0, mass 302.0; SMILES OC1c2cc3ccc4cccc5ccc(c2C2OC2C1O)c3c45; InChIKey DQEPMTIXHXSFOR-UHFFFAOYSA-N

Synonyms: 7,8-Dihydro-7,8-dihydroxybenzo[a]pyrene 9,10-oxide

KEGG C14853

Formed in:
- NADPH + O2 + H+ + Benzo[a]pyrene-7,8-diol => H2O + NADP + Benzo[a]pyrene-7,8-dihydrodiol-9,10-oxide (rxn04888, EC 1.14.14.1)
- NADPH + O2 + H+ + Benzo[a]pyrene-cis-7,8-dihydrodiol => H2O + NADP + Benzo[a]pyrene-7,8-dihydrodiol-9,10-oxide (rxn15653, EC 1.14.14.1)